Increase, Oxygen-evolving complex damage leads to Decrease, Photosystem II efficiency
Key event relationship 2340, AOP-Wiki
Upstream event: Increase, Oxygen-evolving complex damage
Downstream event: Decrease, Photosystem II efficiency

Part of:
- Oxygen-evolving complex damage leading to population decline via inhibition of photosynthesis (AOP 389)